Pathway figure: The ethylene biosynthesis pathway in plants in general (A) and the ethylene signaling pathway in Arabidopsis (B)
Paper: Ethylene and plant responses to phosphate deficiency. Li Song, et al. Front Plant Sci. 2015;6:796. PMC4586416, F2
Candidate Homo sapiens genes, from OCR of the figure and alias matching: EBF2, ACACB, HBS1L, KLK15, ACACA, SLC31A1, EBF1, MECR

Caption: The ethylene biosynthesis pathway in plants in general (A) and the ethylene signaling pathway in Arabidopsis (B). Arrows indicate promotion, and perpendicular lines indicate inhibition.
